Stilbenoid, diarylheptanoid and gingerol biosynthesis (KEGG pathway; reactions matched in BKMS-react)

- caffeoyl-CoA O-methyltransferase (EC 2.1.1.104) [Arabidopsis thaliana At1g67980, At4g26220, CCOAOMT1]; tricin synthase (EC 2.1.1.175): S-adenosyl-L-methionine + caffeoyl-CoA = S-adenosyl-L-homocysteine + feruloyl-CoA
   note: natural substrates
   ids: KEGG R01942; MetaCyc CAFFEOYL-COA-O-METHYLTRANSFERASE-RXN; SABIO-RK 1995; BRENDA BR43863
-  (EC 2.1.1): 1-(3,4-Dihydroxyphenyl)-5-hydroxy-3-decanone + S-Adenosyl-L-methionine <=> [6]-Gingerol + S-Adenosyl-L-homocysteine
   note: O-methyltransferase (OMT); natural substrates
   ids: KEGG R08804; MetaCyc RXN-12527
-  (EC 2.1.1): 1-(3,4-Dihydroxyphenyl)-1-decene-3,5-dione + S-Adenosyl-L-methionine <=> 1-Dehydro-[6]-gingerdione + S-Adenosyl-L-homocysteine
   note: O-methyltransferase (OMT); natural substrates
   ids: KEGG R08803
- shikimate O-hydroxycinnamoyltransferase (EC 2.3.1.133) [Arabidopsis thaliana HST]; rosmarinate synthase (EC 2.3.1.140); quinate O-hydroxycinnamoyltransferase (EC 2.3.1.99): 4-coumaroyl-CoA + shikimate = CoA + 4-coumaroylshikimate
   note: natural substrates
   ids: KEGG R02416; MetaCyc 2.3.1.133-RXN; SABIO-RK 2354; BRENDA BR43994
- pinosylvin synthase (EC 2.3.1.146); trihydroxystilbene synthase (EC 2.3.1.95): 3 malonyl-CoA + 4-coumaroyl-CoA = 4 CoA + trans-resveratrol + 4 CO2
   note: multi-step reaction; natural substrates, multi-step reaction
   ids: KEGG R01614; MetaCyc RXN-87; BRENDA BR44098
- phenylpropanoylacetyl-CoA synthase (EC 2.3.1.218): 4-coumaroyl-CoA + malonyl-CoA = (4-coumaroyl)acetyl-CoA + CO2 + CoA
   note: diketide-CoA synthase (DCS); natural substrates
   ids: KEGG R08805; MetaCyc RXN-11220; BRENDA BR50411
- demethoxycurcumin synthase (EC 2.3.1.219): 4-coumaroyl-CoA + feruloylacetyl-CoA + H2O = 2 CoA + demethoxycurcumin + CO2
   note: curcuminoid synthase (CURS); natural substrates
   ids: KEGG R08809; MetaCyc RXN-11225; BRENDA BR50412
- demethoxycurcumin synthase (EC 2.3.1.219): 4-coumaroyl-CoA + (4-coumaroyl)acetyl-CoA + H2O = 2 CoA + bisdemethoxycurcumin + CO2
   note: curcuminoid synthase (CURS); natural substrates
   ids: KEGG R08807; MetaCyc RXN-11223; BRENDA BR50413
- shikimate O-hydroxycinnamoyltransferase (EC 2.3.1.133) [Arabidopsis thaliana HST]; quinate O-hydroxycinnamoyltransferase (EC 2.3.1.99): 4-coumaroyl-CoA + quinate = CoA + 4-coumaroylquinate
   note: natural substrates
   ids: KEGG R07432; MetaCyc RXN-2601; SABIO-RK 15622; BRENDA BS320439
-  (EC 2.3.1); shikimate O-hydroxycinnamoyltransferase (EC 2.3.1.133) [Arabidopsis thaliana HST]; quinate O-hydroxycinnamoyltransferase (EC 2.3.1.99): caffeoyl-CoA + shikimate = CoA + 5-O-caffeoylshikimate
   note: natural substrates
   ids: KEGG R07433; MetaCyc RXN-2621; SABIO-RK 15620; BRENDA BS320440
- pinosylvin synthase (EC 2.3.1.146); trihydroxystilbene synthase (EC 2.3.1.95): 3 malonyl-CoA + cinnamoyl-CoA = 4 CoA + pinosylvin + 4 CO2
   note: multi-step reaction; natural substrates, multi-step reaction
   ids: KEGG R02505; MetaCyc PINOSYLVIN-SYNTHASE-RXN; SABIO-RK 2432; BRENDA BR47494
- phenylpropanoylacetyl-CoA synthase (EC 2.3.1.218): feruloyl-CoA + malonyl-CoA = feruloylacetyl-CoA + CO2 + CoA
   note: diketide-CoA synthase (DCS); natural substrates
   ids: KEGG R08806; MetaCyc RXN-11221; BRENDA BR50410
- no enzyme assigned: p-Coumaroyl-CoA + Malonyl-CoA + Hexanoyl-CoA + H2O <=> 1-(4-Hydroxyphenyl)-1-decene-3,5-dione + 3 CoA + 2 CO2
   note: several steps reaction   polyketide synthase(s); natural substrates
   ids: KEGG R08796
- no enzyme assigned: Feruloyl-CoA + Malonyl-CoA + Hexanoyl-CoA + H2O <=> 1-Dehydro-[6]-gingerdione + 3 CoA + 2 CO2
   note: several steps reaction   polyketide synthase(s); natural substrates
   ids: KEGG R08797
- trans-cinnamate 4-monooxygenase (EC 1.14.14.91) [Arabidopsis thaliana CYP73A5]: Cinnamoyl-CoA + [Reduced NADPH---hemoprotein reductase] + Oxygen <=> p-Coumaroyl-CoA + [Oxidized NADPH---hemoprotein reductase] + H2O
   note: natural substrates, generic, protein
   ids: KEGG R08815
-  (EC 2.3.1); shikimate O-hydroxycinnamoyltransferase (EC 2.3.1.133) [Arabidopsis thaliana HST]; quinate O-hydroxycinnamoyltransferase (EC 2.3.1.99): caffeoyl-CoA + quinate = CoA + 5-O-caffeoylquinate
   note: natural substrates
   ids: KEGG R01945; MetaCyc RXN-2622; SABIO-RK 1998; BRENDA BS321558
- 5-O-(4-coumaroyl)-D-quinate 3'-monooxygenase (EC 1.14.14.96): trans-5-O-(4-coumaroyl)-D-quinate + [reduced NADPH-hemoprotein reductase] + O2 = trans-5-O-caffeoyl-D-quinate + [oxidized NADPH-hemoprotein reductase] + H2O
   note: natural substrates, generic, protein
   ids: KEGG R04342; BRENDA BR37109
- 5-O-(4-coumaroyl)-D-quinate 3'-monooxygenase (EC 1.14.14.96): trans-5-O-(4-coumaroyl)shikimate + [reduced NADPH-hemoprotein reductase] + O2 = trans-5-O-caffeoylshikimate + [oxidized NADPH-hemoprotein reductase] + H2O
   note: natural substrates, generic, protein
   ids: KEGG R06582; BRENDA BS260915
-  (EC 2.4.1): Curcumin + UDP-glucose <=> Curcumin monoglucoside + UDP
   note: natural substrates
   ids: KEGG R08813; MetaCyc RXN-7062
-  (EC 2.4.1): Curcumin monoglucoside + UDP-glucose <=> Curcumin diglucoside + UDP
   note: natural substrates
   ids: KEGG R08814; MetaCyc RXN-7063
-  (EC 1.14): Resveratrol <=> Piceatannol
   note: hydroxylase; natural substrates
   ids: KEGG R04257
- curcumin synthase (EC 2.3.1.217): feruloyl-CoA + feruloylacetyl-CoA + H2O = 2 CoA + curcumin + CO2
   note: curcuminoid synthase (CURS); natural substrates
   ids: KEGG R08810; MetaCyc RXN-11226; BRENDA BR50409
- curcumin synthase (EC 2.3.1.217); demethoxycurcumin synthase (EC 2.3.1.219): (4-coumaroyl)acetyl-CoA + feruloyl-CoA + H2O = demethoxycurcumin + CO2 + 2 CoA
   note: curcuminoid synthase (CURS); A polyketide synthase from the plant |FRAME: TAX-136217| (turmeric). Three isoforms exist, |FRAME: G-11801|, |FRAME: G-11802| and |FRAME: G-11803|. While CURS1 and CURS2 prefer feruloyl-CoA as a starter substrate (cf. |FRAME: RXN-11226 "EC 2.3.1.ag, curcumin synthase"|), CURS3 can accept 4-coumaroyl-CoA equally well |CITS: [19622354]|.; natural substrates
   ids: KEGG R08808; MetaCyc RXN-11224; BRENDA BS421743
- no enzyme assigned: 1-Dehydro-[6]-gingerdione <=> [6]-Gingerol
   note: several steps reaction   reductase(s)   incomplete reaction (unidentified donors); natural substrates
   ids: KEGG R08800
- no enzyme assigned: Demethoxycurcumin <=> Curcumin
   note: 2 steps reaction   hydroxylase and O-methyltransferase (OMT)   incomplete reaction; natural substrates
   ids: KEGG R08812
- no enzyme assigned: Bisdemethoxycurcumin <=> Demethoxycurcumin
   note: 2 steps reaction   hydroxylase and O-methyltransferase (OMT)   incomplete reaction; natural substrates
   ids: KEGG R08811
- no enzyme assigned: 1-(4-Hydroxyphenyl)-1-decene-3,5-dione <=> 5-Hydroxy-1-(4-hydroxyphenyl)-3-decanone
   note: several steps reaction   reductase(s)   incomplete reaction (unidentified donors); natural substrates
   ids: KEGG R08798
- no enzyme assigned: 1-(4-Hydroxyphenyl)-1-decene-3,5-dione <=> 1-(3,4-Dihydroxyphenyl)-1-decene-3,5-dione
   note: hydroxylase   incomplete reaction; natural substrates
   ids: KEGG R08801
-  (EC 1.14.13): p-Coumaroyl-CoA <=> Caffeoyl-CoA
   note: p-coumarate 3-hydroxylase; natural substrates
   ids: KEGG R07436
- no enzyme assigned: 5-Hydroxy-1-(4-hydroxyphenyl)-3-decanone <=> 1-(3,4-Dihydroxyphenyl)-5-hydroxy-3-decanone
   note: hydroxylase   incomplete reaction; natural substrates
   ids: KEGG R08802
- no enzyme assigned: 1-(3,4-Dihydroxyphenyl)-1-decene-3,5-dione <=> 1-(3,4-Dihydroxyphenyl)-5-hydroxy-3-decanone
   note: several steps reaction   reductase(s)   incomplete reaction (unidentified donors); natural substrates
   ids: KEGG R08799
Gene names in square brackets are Swiss-Prot proteins with that EC number.